# References for The Proton-driven Beta-Lactam Antibiotic Translocon (P-BLT) Family (TC 3.F.3)

Stauffer, M., Z. Ucurum, D. Harder, and D. Fotiadis. (2021). Engineering and functional characterization of a proton-driven β-lactam antibiotic translocation module for bionanotechnological applications. Sci Rep 11: 17205.